Pathway figure: TNF induced canonical NFKB pathway
Paper: The Balance of TNF Mediated Pathways Regulates Inflammatory Cell Death Signaling in Healthy and Diseased Tissues. Joshua D. Webster, et al. Front Cell Dev Biol. 2020;8:365. PMC7326080, FIGURE 1
Text mining of the figure suggests these Homo sapiens genes: TRADD, TRAF2, OTULIN, TAB2, TAB3, SHARPIN, CYLD, RELA

Caption: TNF induced canonical NF-κB pathway. TNF stimulation triggers the recruitment of TRADD, TRAF2, RIP1, and c-IAP1/2 to TNFR1. E3 ligases c-IAP1/2 polyubiquitinate themselves and RIP1 with K11 and K63 ubiquitin linkages, creating a platform for further recruitment of LUBAC. LUBAC mediates linear polyubiquitin, resulting in gene expression via the IKK complex. Several DUBs have been implicated in the regulation of TNFR1-associated complex I by removing linear (CYLD and OTULIN) or K63-linked polyubiquitin chains (A20 and CYLD).
